RABGAP1 (RAB GTPase activating protein 1)
Signalling relations curated in SPIKE. Organism: Homo sapiens.

- Interacts with: ITGB7 [PMID 12606711]; ARF6 (Y2H) [PMID 17145710]; GABARAPL2 [PMID 20562859]; DISC1 (Y2H) [PMID 17145710]; ITGB2 [PMID 12606711]; ITGB3 [PMID 12606711]; GABARAP [PMID 20562859]; ITGB1 [PMID 12606711]; GABARAPL1 [PMID 20562859]